microRNA: ath-miR842
Species: Arabidopsis thaliana
Database: miRTarBase

Repressed targets (1):
- AT5G38550, Mannose-binding lectin superfamily protein: Degradome (Functional MTI (Weak)), PMID 18542052
